# RNA polymerase II complex (CBP, PCAF, RPB1, BAF47, CYCC, CDK8), chromatin structure modifying

Organism: Homo sapiens

## Subunits
Cyclin-C (CCNC, UniProt P24863). Component of the Mediator complex, a coactivator involved in regulated gene transcription of nearly all RNA polymerase II-dependent genes. Mediator functions as a bridge to convey information from gene-specific regulatory proteins to the basal RNA polymerase II transcription machinery. Mediator is recruited to promoters by direct interactions with regulatory proteins and serves as a scaffold for the assembly of a functional preinitiation complex with RNA polymerase II and the general transcription factors. Binds to and activates cyclin-dependent kinase CDK8 that phosphorylates the CTD (C-terminal domain) of the large subunit of RNA polymerase II (RNAp II), which may inhibit the formation of a transcription initiation complex.
Cell division protein kinase 8 (CDK8, UniProt P49336), EC 2.7.11.22; 2.7.11.23. Component of the Mediator complex, a coactivator involved in regulated gene transcription of nearly all RNA polymerase II-dependent genes. Mediator functions as a bridge to convey information from gene-specific regulatory proteins to the basal RNA polymerase II transcription machinery. Mediator is recruited to promoters by direct interactions with regulatory proteins and serves as a scaffold for the assembly of a functional preinitiation complex with RNA polymerase II and the general transcription factors. Phosphorylates the CTD (C-terminal domain) of the large subunit of RNA polymerase II (RNAp II), which may inhibit the formation of a transcription initiation complex. Phosphorylates CCNH leading to down-regulation of the TFIIH complex and transcriptional repression. Recruited through interaction with MAML1 to hyperphosphorylate the intracellular domain of NOTCH, leading to its degradation
CREB-binding protein (CREBBP, UniProt Q92793), EC 2.3.1.48. Acetylates histones, giving a specific tag for transcriptional activation. Also acetylates non-histone proteins, like NCOA3 and FOXO1. Binds specifically to phosphorylated CREB and enhances its transcriptional activity toward cAMP-responsive genes. Acts as a coactivator of ALX1 in the presence of EP300.
Histone acetyltransferase KAT2B (KAT2B, UniProt Q92831), EC 2.3.1.48. Functions as a histone acetyltransferase (HAT) to promote transcriptional activation. Has significant histone acetyltransferase activity with core histones (H3 and H4), and also with nucleosome core particles. Inhibits cell-cycle progression and counteracts the mitogenic activity of the adenoviral oncoprotein E1A. In case of HIV-1 infection, it is recruited by the viral protein Tat. Regulates Tat's transactivating activity and may help inducing chromatin remodeling of proviral genes.
DNA-directed RNA polymerase II subunit RPB1 (POLR2A, UniProt P24928), EC 2.7.7.6; 2.7.7.48. DNA-dependent RNA polymerase catalyzes the transcription of DNA into RNA using the four ribonucleoside triphosphates as substrates. Largest and catalytic component of RNA polymerase II which synthesizes mRNA precursors and many functional non-coding RNAs. Forms the polymerase active center together with the second largest subunit. Pol II is the central component of the basal RNA polymerase II transcription machinery. It is composed of mobile elements that move relative to each other. RPB1 is part of the core element with the central large cleft, the clamp element that moves to open and close the cleft and the jaws that are thought to grab the incoming DNA template. At the start of transcription, a single stranded DNA template strand of the promoter is positioned within the central active site cleft of Pol II. A bridging helix emanates from RPB1 and crosses the cleft near the catalytic site and is thought to promote translocation of Pol II by acting as a ratchet that moves the RNA-DNA hybrid through the active site by switching from straight to bent conformations at each step of nucleotide addition. During transcription elongation, Pol II moves on the template as the transcript elongates. Elongation is influenced by the phosphorylation status of the C-terminal domain (CTD) of Pol II largest subunit (RPB1), which serves as a platform for assembly of factors that regulate transcription initiation, elongation, termination and mRNA processing. Acts as a RNA-dependent RNA polymerase when associated with small delta antigen of Hepatitis delta virus, acting both as a replicate and transcriptase for the viral RNA circular genome.
SWI/SNF-related matrix-associated actin-dependent regulator of chromatin subfamily B member 1 (SMARCB1, UniProt Q12824). Core component of the BAF (hSWI/SNF) complex. This ATP-dependent chromatin-remodeling complex plays important roles in cell proliferation and differentiation, in cellular antiviral activities and inhibition of tumor formation. The BAF complex is able to create a stable, altered form of chromatin that constrains fewer negative supercoils than normal. This change in supercoiling would be due to the conversion of up to one-half of the nucleosomes on polynucleosomal arrays into asymmetric structures, termed altosomes, each composed of 2 histones octamers. Stimulates in vitro the remodeling activity of SMARCA4/BRG1/BAF190A. Involved in activation of CSF1 promoter. Belongs to the neural progenitors-specific chromatin remodeling complex (npBAF complex) and the neuron-specific chromatin remodeling complex (nBAF complex). During neural development a switch from a stem/progenitor to a post-mitotic chromatin remodeling mechanism occurs as neurons exit the cell cycle and become committed to their adult state. The transition from proliferating neural stem/progenitor cells to post-mitotic neurons requires a switch in subunit composition of the npBAF and nBAF complexes. As neural progenitors exit mitosis and differentiate into neurons, npBAF complexes which contain ACTL6A/BAF53A and PHF10/BAF45A, are exchanged for homologous alternative ACTL6B/BAF53B and DPF1/BAF45B or DPF3/BAF45C subunits in neuron-specific complexes (nBAF). The npBAF complex is essential for the self-renewal/proliferative capacity of the multipotent neural stem cells. The nBAF complex along with CREST plays a role regulating the activity of genes essential for dendrite growth (By similarity). Plays a key role in cell-cycle control and causes cell cycle arrest in G0/G1.